xyloglucan degradation III (cellobiohydrolase) (MetaCyc pathway; reactions matched in BKMS-react)

- oligoxyloglucan reducing-end-specific cellobiohydrolase (EC 3.2.1.150): XXXG xyloglucan oligosaccharide + H2O = D-xylosyl-(1->6)-beta-D-glucosyl-(1->4)-[alpha-D-xylose-(1,6)-]-beta-D-glucose + D-xylosyl-(1->6)-beta-D-glucosyl- (1->4)-beta-D-glucose
   note: natural substrates, generic, polymer
   ids: MetaCyc 3.2.1.150-RXN
Gene names in square brackets are Swiss-Prot proteins with that EC number.